3-(4-hydroxyphenyl)-4,5-dihydro-5-isoxazoleacetic acid methyl ester
Mus musculus, Comparative Toxicogenomics Database, MeSH C462499

Interactions in context:
- 3-(4-hydroxyphenyl)-4,5-dihydro-5-isoxazoleacetic acid methyl ester inhibits the reaction [Ozone results in increased expression of CSF2 protein] (PMID 26752192)
- 3-(4-hydroxyphenyl)-4,5-dihydro-5-isoxazoleacetic acid methyl ester inhibits the reaction [Ozone results in increased expression of and results in increased secretion of CXCL1 protein] (PMID 26752192)
- 3-(4-hydroxyphenyl)-4,5-dihydro-5-isoxazoleacetic acid methyl ester inhibits the reaction [Ozone results in increased expression of CXCL1 mRNA] (PMID 26752192)
- 3-(4-hydroxyphenyl)-4,5-dihydro-5-isoxazoleacetic acid methyl ester inhibits the reaction [Acetaminophen results in increased secretion of CXCL2 protein] (PMID 33370591)
- 3-(4-hydroxyphenyl)-4,5-dihydro-5-isoxazoleacetic acid methyl ester inhibits the reaction [Ozone results in increased expression of and results in increased secretion of MIF protein] (PMID 26752192)
- 3-(4-hydroxyphenyl)-4,5-dihydro-5-isoxazoleacetic acid methyl ester inhibits the reaction [Cyclophosphamide results in increased expression of NGF protein] (PMID 20127836)
- 3-(4-hydroxyphenyl)-4,5-dihydro-5-isoxazoleacetic acid methyl ester inhibits the reaction [Acetaminophen results in increased expression of RIPK3 protein] (PMID 33370591)
- 3-(4-hydroxyphenyl)-4,5-dihydro-5-isoxazoleacetic acid methyl ester inhibits the reaction [Ozone results in increased expression of and results in increased secretion of TNF protein] (PMID 26752192)

Effects on cell and tissue processes:
- 3-(4-hydroxyphenyl)-4,5-dihydro-5-isoxazoleacetic acid methyl ester inhibits the reaction [Acetaminophen results in increased glutathione metabolic process], in Liver (PMID 33370591)
- 3-(4-hydroxyphenyl)-4,5-dihydro-5-isoxazoleacetic acid methyl ester inhibits the reaction [[Acetaminophen results in increased glutathione metabolic process] which results in decreased abundance of Glutathione], in Liver (PMID 33370591)
- 3-(4-hydroxyphenyl)-4,5-dihydro-5-isoxazoleacetic acid methyl ester inhibits the reaction [Acetaminophen results in increased positive regulation of apoptotic DNA fragmentation], in Liver (PMID 33370591)
- 3-(4-hydroxyphenyl)-4,5-dihydro-5-isoxazoleacetic acid methyl ester inhibits the reaction [Acetaminophen results in increased positive regulation of neutrophil chemotaxis], in Liver (PMID 33370591)
- 3-(4-hydroxyphenyl)-4,5-dihydro-5-isoxazoleacetic acid methyl ester inhibits the reaction [Ozone results in increased T cell extravasation], in Pulmonary Alveoli (PMID 26752192)
